Metabolomic and transcriptomic profiling of adult mice and larval zebrafish leptin mutants reveal a common pattern of changes in metabolites and signaling pathways
Metabolomic and transcriptomic profiling of adult mice and larval zebrafish leptin mutants reveal a common pattern of changes in metabolites and signaling pathways. Yi Ding, et al. Cell Biosci. 2021;11:126. PMC8265131, F8

Genes involved in arachidonic acid pathway in human orthologs of the three transcriptome signature sets. Dashed lines means indirect regulation. Red color represents genes significantly changed in ob/ob mice head compared to control. Blue color represents genes significantly changed in ob/ob mice liver compared to wild type published by Kokaji et al. Green color represents genes significantly changed in lepb mutant zebrafish larvae compared to wild type siblings. COX cyclo-oxygenase, LOX lipoxygenase, EOX epoxygenase, DHA docosahexaenoic acid

Text mining of the figure suggests these Homo sapiens genes: MICE, KEAP1, ACSL3, ACSL4, PTGS1, PTGS2, PTGIS, ANXA1, ANXA4, ANXA2, ANXA5, ANXA6, ANXA3, MAP2K6, LTA4H, LOX, PLA2G6, PLA2G5, PLA2G4B, ALOX5, LTC4S, GGT1, DPEP1, ACSL1
